L-isoleucine biosynthesis in Salmonella paratyphi C (strain RKS4594)

Class: Amino-acid biosynthesis

Sub-pathway: L-isoleucine from 2-oxobutanoate
Step 2 of 4: Ketol-acid reductoisomerase (NADP(+)), gene ilvC (SPC_4022), UniProt C0Q2V3, EC 1.1.1.86
  (2R)-2,3-dihydroxy-3-methylbutanoate + NADP(+) = (2S)-2-acetolactate + NADPH + H(+) [RHEA:22068]
  (2R,3R)-2,3-dihydroxy-3-methylpentanoate + NADP(+) = (S)-2-ethyl-2-hydroxy-3-oxobutanoate + NADPH + H(+) [RHEA:13493]
  Cofactors: Mg(2+)
  Function: Involved in the biosynthesis of branched-chain amino acids (BCAA). Catalyzes an alkyl-migration followed by a ketol-acid reduction of (S)-2-acetolactate (S2AL) to yield (R)-2,3-dihydroxy-isovalerate. In the isomerase reaction, S2AL is rearranged via a Mg-dependent methyl migration to produce 3-hydroxy-3-methyl-2-ketobutyrate (HMKB). In the reductase reaction, this 2-ketoacid undergoes a metal-dependent reduction by NADPH to yield (R)-2,3-dihydroxy-isovalerate.
  Evidence for the pathway: by sequence model
Step 3 of 4: Dihydroxy-acid dehydratase, gene ilvD (SPC_4017), UniProt C0Q2U8, EC 4.2.1.9
  (2R)-2,3-dihydroxy-3-methylbutanoate => 3-methyl-2-oxobutanoate + H2O [RHEA:24809]
  (2R,3R)-2,3-dihydroxy-3-methylpentanoate => (S)-3-methyl-2-oxopentanoate + H2O [RHEA:27694]
  Cofactors: [2Fe-2S] cluster, Mg(2+)
  Function: Functions in the biosynthesis of branched-chain amino acids. Catalyzes the dehydration of (2R,3R)-2,3-dihydroxy-3-methylpentanoate (2,3-dihydroxy-3-methylvalerate) into 2-oxo-3-methylpentanoate (2-oxo-3-methylvalerate) and of (2R)-2,3-dihydroxy-3-methylbutanoate (2,3-dihydroxyisovalerate) into 2-oxo-3-methylbutanoate (2-oxoisovalerate), the penultimate precursor to L-isoleucine and L-valine, respectively.
  Evidence for the pathway: by sequence model
